Caption: Energetic organelles of Chlamydomonas. In the chloroplast, the light reactions and electron transfer chain feed NADPH and ATP toward the carbon fixation pathway (Calvin cycle). In the mitochondria, the major components of the respiratory chain produce ATP at the expense of NADH. Chlamydomonas reinhardtii has one chloroplast and multiple mitochondria which appear tightly packed together in electron micrographs. A possible pathway for the transfer of reductants from one organelle to the other, the malate shunt, is shown here. Black arrows denote electron and proton transfer pathways, green and red arrows denote alternative electron transfer pathways, and blue arrows denote ATP synthesis. P-phase, positive phase; N-phase, negative phase; UQH2, ubiquinol; c, soluble cytochrome; hυ, photon energy; MDH, malate dehydrogenase; OMT, oxoglutarate/malate transporter.
Paper: Central Carbon Metabolism and Electron Transport in Chlamydomonas reinhardtii: Metabolic Constraints for Carbon Partitioning between Oil and Starch. Xenie Johnson, et al. Eukaryot Cell. 2013 Jun;12(6):776-793. PMC3675994, F1
Pathway figure: Energetic organelles of Chlamydomonas
